Candidate Homo sapiens genes, from OCR of the figure and alias matching: FOXP3, CTNNB1, EBI3, STAT1, STAT3
Candidate Mus musculus genes, from OCR of the figure and alias matching: Foxp3, Ctnnb1, Ebi3, Stat1, Stat3, gp

Caption: Potential role of IL-35 in non-small cell lung cancer. 1. Foxp3 targets the EBI3 subunit of IL-35 and induces tumor growth and metastasis by activating the Wnt/β-catenin signaling pathway. 2. IL-35 induces the conversion of conventional T cells to iTr35 through the STAT1/STAT3 pathway. 3. EBI3 promotes tumor growth through the gp130-STAT3 signaling. 4. Tumor-associated macrophages secrete IL-35 and promote metastatic colonization by regulating epithelial-mesenchymal transition through the JAK2-STAT6-GATA3 signaling pathway. 5. IL-35 is secreted by Treg cells, and IL-35 produced by cancer cells recruits Treg cells and induces tumor growth. 6. Imbalances between Treg and Th17 cells. IL-35 plays an immunosuppressive effect by promoting Treg proliferation and inhibiting Th17 cell differentiation. 7. IL-35 produced by Treg cells induces the expression of PD-1 and other inhibitory cytokines, impairing T cell function in the tumor environment and promoting tumor growth.
Paper: The Molecular Role of IL-35 in Non-Small Cell Lung Cancer. Yuqiu Hao, et al. Front Oncol. 2022;12:874823. PMC9204334, F1
Pathway figure: Molecular Role of IL-35 in Non-Small Cell Lung Cancer
